superpathway of jasmonoyl-amino acid conjugates biosynthesis

Source: MetaCyc pathway diagram

Identifier: PWY-6234

Processes:
1. ATP + a jasmonate + val => diphosphate + H+ + a jasmonoyl-L-valine + AMP
   catalysed by: jasmonoyl-amino acid synthetase
2. ATP + a jasmonate + leu => AMP + a jasmonoyl-L-leucine + diphosphate + H+
   catalysed by: jasmonoyl-amino acid synthetase
3. phe + a jasmonate + ATP => AMP + a jasmonoyl-L-phenylalanine + diphosphate + H+
4. gln + a jasmonate + ATP => diphosphate + AMP + a jasmonoyl-glutamine + H+
5. 1-aminocyclopropane-1-carboxylate + ATP + a jasmonate => H+ + diphosphate + a jasmonoyl-1-aminocyclopropane-1 carboxylate + AMP
6. ATP + ile + a jasmonate => diphosphate + H+ + a jasmonoyl-L-isoleucine + AMP
   catalysed by: jasmonoyl-amino acid synthetase; jasmonoyl-amino acid synthetase [cytoplasm]
